Relations of Homo sapiens OR2B3 in Comparative Toxicogenomics Database, through Pathway Commons

OR2B3 is affected by cadmium atom [PMID 35301059]; crocidolite asbestos [PMID 17331233].